Kinetic measurements of one enzymatic reaction
Lactobacillus casei: thymidylate synthase (EC 2.1.1.45), thyA (P00469). Source: Complete replacement set of amino acids at the C-terminus of thymidylate synthase: quantitative structure-activity relationship of mutants of an enzyme (PMID 1627545).
  forward direction; recombinant; pH 7.4, 30 °C; concentration(2-Mercaptoethanol) 0.075 M, kcat 0.013 s^-1, Km(5-Bromo-dUMP) 1.2e-05 M
  forward direction; kcat 0.01 s^-1, Km(5-Bromo-dUMP) 1.5e-05 M, concentration(2-Mercaptoethanol) 0.075 M
  forward direction; kcat 0.015 s^-1, concentration(2-Mercaptoethanol) 0.075 M, Km(5-Bromo-dUMP) 2.4e-05 M
  forward direction; Km(5-Bromo-dUMP) 1.2e-05 M, concentration(2-Mercaptoethanol) 0.075 M, kcat 0.008 s^-1
  forward direction; kcat 0.013 s^-1, concentration(2-Mercaptoethanol) 0.075 M, Km(5-Bromo-dUMP) 1.5e-05 M
  forward direction; concentration(2-Mercaptoethanol) 0.075 M, kcat 0.01 s^-1, Km(5-Bromo-dUMP) 2.2e-05 M
  forward direction; kcat 0.013 s^-1, Km(5-Bromo-dUMP) 1.6e-05 M, concentration(2-Mercaptoethanol) 0.075 M
  forward direction; Km(5-Bromo-dUMP) 1e-05 M, concentration(2-Mercaptoethanol) 0.075 M, kcat 0.008 s^-1
Lactobacillus casei: thymidylate synthase (EC 2.1.1.45), thyA (P00469). Source: Partial restoration of activity to Lactobacillus casei thymidylate synthase following inactivation by domain deletion (PMID 8180187).
  forward direction; concentration(5-Bromo-dUMP) 3e-06 to 0.0002 M, kcat 0.00011 ± 0.001 s^-1, Km(5-Bromo-dUMP) 5.1e-06 ± 5e-07 M, concentration(Enzyme) 1.5e-06 M
  forward direction; kcat 0.007 ± 0.001 s^-1, concentration(Enzyme) 1.5e-06 M, concentration(5-Bromo-dUMP) 3e-06 to 0.0002 M, Km(5-Bromo-dUMP) 1.8e-05 ± 2e-06 M
  forward direction; Km(5-Bromo-dUMP) 1.14e-05 ± 1.5e-06 M, concentration(Enzyme) 1.5e-06 M, kcat 0.007 ± 0.001 s^-1, concentration(5-Bromo-dUMP) 3e-06 to 0.0002 M
  forward direction; concentration(5-Bromo-dUMP) 3e-06 to 0.0002 M, Km(5-Bromo-dUMP) 4.1e-06 ± 4e-07 M, concentration(Enzyme) 1.5e-06 M, kcat 0.00016 ± 0.002 s^-1
  forward direction; kcat 0.004 ± 0.001 s^-1, concentration(Enzyme) 1.5e-06 M, Km(5-Bromo-dUMP) 1.7e-05 ± 1.6e-06 M, concentration(5-Bromo-dUMP) 3e-06 to 0.0002 M
  forward direction; Km(5-Bromo-dUMP) 1.71e-05 ± 2.3e-06 M, kcat 0.004 ± 0.001 s^-1, concentration(Enzyme) 1.5e-06 M, concentration(5-Bromo-dUMP) 3e-06 to 0.0002 M
Lactobacillus casei: thymidylate synthase (EC 2.1.1.45), thyA (P00469). Source: Role of the conserved tryptophan 82 of Lactobacillus casei thymidylate synthase (PMID 9383465).
  forward direction; rate law Michaelis-Menten; recombinant; pH 7.4, 22 °C; concentration(unknown compound) 2.1e-07 M, kcat/Km(5-Bromo-dUMP) 583.3 M^-1 s^-1, Km(5-Bromo-dUMP) 2.6e-05 M, kcat 0.01533 s^-1
  forward direction; kcat/Km(5-Bromo-dUMP) 2000 M^-1 s^-1, kcat 0.05167 s^-1, concentration(Enzyme) 2.1e-07 M, Km(5-Bromo-dUMP) 2.7e-05 M
  forward direction; concentration(Enzyme) 2.1e-07 M, Km(5-Bromo-dUMP) 3.4e-05 M, kcat 0.01833 s^-1, kcat/Km(5-Bromo-dUMP) 533.3 M^-1 s^-1
  forward direction; kcat/Km(5-Bromo-dUMP) 566.7 M^-1 s^-1, Km(5-Bromo-dUMP) 2.1e-05 M, concentration(Enzyme) 2.1e-07 M, kcat 0.01183 s^-1
  forward direction; kcat 0.004333 s^-1, kcat/Km(5-Bromo-dUMP) 616.7 M^-1 s^-1, Km(5-Bromo-dUMP) 7e-06 M, concentration(Enzyme) 2.1e-07 M
  forward direction; kcat/Km(5-Bromo-dUMP) 350 M^-1 s^-1, Km(5-Bromo-dUMP) 1.3e-05 M, concentration(Enzyme) 2.1e-07 M, kcat 0.0045 s^-1
  forward direction; kcat 0.03167 s^-1, kcat/Km(5-Bromo-dUMP) 533.3 M^-1 s^-1, Km(5-Bromo-dUMP) 5.9e-05 M, concentration(Enzyme) 2.1e-07 M
  forward direction; concentration(Enzyme) 2.1e-07 M, kcat 0.035 s^-1, kcat/Km(5-Bromo-dUMP) 716.7 M^-1 s^-1, Km(5-Bromo-dUMP) 4.9e-05 M
  forward direction; kcat/Km(5-Bromo-dUMP) 200 M^-1 s^-1, concentration(Enzyme) 2.1e-07 M, kcat 0.0165 s^-1, Km(5-Bromo-dUMP) 8.2e-05 M
  forward direction; kcat/Km(5-Bromo-dUMP) 350 M^-1 s^-1, kcat 0.0145 s^-1, concentration(Enzyme) 2.1e-07 M, Km(5-Bromo-dUMP) 4.1e-05 M
  forward direction; kcat 0.006667 s^-1, concentration(Enzyme) 2.1e-07 M, Km(5-Bromo-dUMP) 2.5e-05 M, kcat/Km(5-Bromo-dUMP) 266.7 M^-1 s^-1
  forward direction; concentration(Enzyme) 2.1e-07 M, kcat/Km(5-Bromo-dUMP) 76.67 M^-1 s^-1, Km(5-Bromo-dUMP) 2.6e-05 M, kcat 0.002 s^-1
  forward direction; concentration(Enzyme) 2.1e-07 M, kcat 0.001017 s^-1, Km(5-Bromo-dUMP) 1.2e-05 M, kcat/Km(5-Bromo-dUMP) 85 M^-1 s^-1

Reaction: 2 2-Mercaptoethanol + 5-Bromo-dUMP <-> Br- + dUMP + Hydroxyethyl disulfide (SABIO-RK)